S-adenosyl-L-methionine biosynthesis in Myxococcus xanthus

Class: Amino-acid biosynthesis

Sub-pathway: S-adenosyl-L-methionine from L-methionine
Step 1 of 1: S-adenosylmethionine synthase, gene metK, UniProt Q84FD3, EC 2.5.1.6
  L-methionine + ATP + H2O = S-adenosyl-L-methionine + phosphate + diphosphate [RHEA:21080]
  Cofactors: Mg(2+), K(+)
  Location: Cytoplasm
  Evidence for the pathway: by sequence model
